MNXR172177: alcohol dehydrogenase (nicotinoprotein)

Reaction: propane-1,2-diol (MNXM1364595) + 3,4-dimethoxybenzaldehyde (MNXM2607) = hydroxyacetone (MNXM1744) + (3,4-dimethoxyphenyl)methanol (MNXM730489)
Mass and charge balanced.
Compounds:
- propane-1,2-diol (MNXM1364595; chebi:16997), C3H8O2, charge 0, SMILES CC(O)CO
- 3,4-dimethoxybenzaldehyde (MNXM2607; chebi:17098), C9H10O3, charge 0, SMILES COC1=C(OC)C=C(C=O)C=C1
- hydroxyacetone (MNXM1744; chebi:27957), C3H6O2, charge 0, SMILES CC(=O)CO
- (3,4-dimethoxyphenyl)methanol (MNXM730489; chebi:62150), C9H12O3, charge 0, SMILES COC1=C(OC)C=C(CO)C=C1
EC numbers: 1.1.99.36 (alcohol dehydrogenase (nicotinoprotein))

The same reaction in each source database:
- SABIO-RK 14287: Hydroxyacetone + Veratryl alcohol = 1,2-Propanediol + Veratraldehyde
